Ortholog: lactate racemase
KEGG ortholog K22373
Symbol: larA
EC: 5.1.2.1

## Reactions catalysed
(S)-Lactate <=> (R)-Lactate (R01450)

## Pathways
Pyruvate metabolism (map00620)
Metabolic pathways (map01100)

## Functional classification
Enzymes > 5. Isomerases > 5.1  Racemases and epimerases > 5.1.2  Acting on hydroxy acids and derivatives > 5.1.2.1  lactate racemase

## Cross-references
GO: 0050043

## References
Desguin B et al. Lactate racemase is a nickel-dependent enzyme activated by a widespread maturation system. Nat Commun 5:3615 (2014) doi:10.1038/ncomms4615
